Relations of Homo sapiens TRIM53AP in Comparative Toxicogenomics Database, through Pathway Commons

TRIM53AP is affected by valproic acid [PMID 29154799].